MNXR154632: Efflux of AM4N (cyclosporine) into portal blood

Reaction: cyclosporin A metabolite M21 [side 1] = cyclosporin A metabolite M21 [side 2]
Mass and charge balanced. Transport between compartments.
Compounds:
- cyclosporin A metabolite M21 (MNXM744615; chebi:140171), C61H109N11O12, charge 0, SMILES C/C=C/C[C@@H](C)[C@@H](O)[C@H]1C(=O)N[C@@H](CC)C(=O)N(C)CC(=O)N[C@@H](CC(C)C)C(=O)N[C@@H](C(C)C)C(=O)N(C)[C@@H](CC(C)C)C(=O)N[C@@H](C)C(=O)N[C@H](C)C(=O)N(C)[C@@H](CC(C)C)C(=O)N(C)[C@@H](CC(C)C)C(=O)N(C)[C@@H](C(C)C)C(=O)N1C

The same reaction in each source database:
- BiGG AM4NCSitr: AM4N (cyclosporine) [endoplasmic reticulum] = AM4N (cyclosporine) [cytosol]
- BiGG AM4NCStep (Efflux of AM4N (cyclosporine) into portal blood): AM4N (cyclosporine) [extracellular] = AM4N (cyclosporine) [cytosol]
- BiGG EX_am4ncs_e (Exchange reaction for AM4N (cyclosporine) in portal blood): AM4N (cyclosporine) [model boundary] = AM4N (cyclosporine) [extracellular]
- VMH AM4NCSitr: AM4N (cyclosporine) [cytosol] => AM4N (cyclosporine) [endoplasmic reticulum]
- VMH AM4NCStep: AM4N (cyclosporine) [cytosol] => AM4N (cyclosporine) [extracellular]
